5'-phospho-guanosine-ribonucleotide-[tRNAHis] (cpd49017) in ModelSEED biochemistry

formula C15H18N5O17P3R2, charge -4; SMILES *OP(=O)([O-])O[C@H]1[C@@H](O)[C@H](*)O[C@@H]1COP(=O)([O-])O[C@H]1[C@@H](O)[C@H](n2cnc3c(=O)[nH]c(N)nc32)O[C@@H]1COP(=O)([O-])[O-]

Synonyms: pppGp-tRNAHis

MetaCyc pGp-his-tRNAs

Formed in:
- H2O + pppGp-his-tRNAs <=> PPi + 2 H+ + 5'-phospho-guanosine-ribonucleotide-[tRNAHis] (rxn57971)
- H2O + ATP + GTP + p-his-tRNAS <=> 2 PPi + AMP + H+ + 5'-phospho-guanosine-ribonucleotide-[tRNAHis] (rxn58285)